A KEGG ortholog group

[Pathways]
* Proteasome (map03050)
* Alzheimer disease (map05010)
* Parkinson disease (map05012)
* Amyotrophic lateral sclerosis (map05014)
* Huntington disease (map05016)
* Spinocerebellar ataxia (map05017)
* Prion disease (map05020)
* Pathways of neurodegeneration - multiple diseases (map05022)

[Diseases]
* Neurodevelopmental disorder with defects of ubiquitin-proteasome system (H02715)

[Functional classification]
* KEGG Orthology (KO) > Brite Hierarchies > Protein families: metabolism > Peptidases and inhibitors
* KEGG Orthology (KO) > Brite Hierarchies > Protein families: genetic information processing > Proteasome
* Enzymes > 3. Hydrolases > 3.4  Acting on peptide bonds (peptidases) > 3.4.25  Threonine endopeptidases > 3.4.25.1  proteasome endopeptidase complex
* Peptidases and inhibitors > Threonine peptidases > Family T1: proteasome family
* Proteasome > Eukaryotic proteasome > Core particles (20S proteasome) > beta type subunits

This ortholog is 20S proteasome subunit beta 6.
KEGG ortholog K02732
Symbol: PSMB1
EC: 3.4.25.1

[Genes in model organisms]
* Homo sapiens (human): PSMB1
* Mus musculus (house mouse): Psmb1
* Drosophila melanogaster (fruit fly): Prosbeta6
* Caenorhabditis elegans (nematode): pbs-6
* Saccharomyces cerevisiae (budding yeast): PRE7
* Arabidopsis thaliana (thale cress): PBF1
* Rattus norvegicus (rat): Psmb1
* Danio rerio (zebrafish): psmb1
* Schizosaccharomyces pombe (fission yeast): pam1
* Oryza sativa japonica (Japanese rice): 4346117, OsJ_29931

[Cross-references]
* COG: COG0638

[References]
* Huber EM et al. Immuno- and constitutive proteasome crystal structures reveal differences in substrate and inhibitor specificity. Cell 148:727-38 (2012) doi:10.1016/j.cell.2011.12.030
* Tamura T et al. Molecular cloning and sequence analysis of cDNAs for five major subunits of human proteasomes (multi-catalytic proteinase complexes). Biochim Biophys Acta 1089:95-102 (1991) PMID:2025653
